Relations of Homo sapiens HCRTR1 in Comparative Toxicogenomics Database, through Pathway Commons
Pathway Commons computed the links between genes from records about chemicals. Many just mean that two genes share a chemical or a treatment in the cited papers.

HCRTR1 has its expression controlled by PPARA [PMID 19710929].
HCRTR1 is affected by 2,3,7,8-tetrachlorodibenzodioxine [PMID 21296121]; Arsenic [PMID 25304211]; Arsenic Trioxide [PMID 15761015]; Resveratrol [PMID 23557933]; aflatoxin B1 [PMID 27153756]; benzo[a]pyrene [PMID 27901495]; cadmium atom [PMID 35301059]; cannabidiol; doxorubicin [PMID 16404146]; fonofos [PMID 22847954]; parathion [PMID 22847954]; pirinixic acid [PMID 19710929]; terbufos [PMID 22847954].